One subsystem of iKS1317 (BioModels BIOMD0000001087), a genome-scale metabolic model of an unnamed organism: 2 reactions and 3 genes.
The model assigns no subsystems; reactions are grouped by the KEGG pathway of their KEGG reaction, so a group may be only a fragment of its pathway.

- H+ + NADH + O2 + Vanillate => 3,4-Dihydroxybenzoate + Formaldehyde + H2O + NAD+ in the cytoplasm. vanillate:oxygen oxidoreductase (demethylating) (EC 1.14.13.82), encoded by SC5A7.30c. Rhea 13024; KEGG R05274; MetaNetX MNXR2864.
- (S)-3-Hydroxybutanoyl-CoA <=> Crotonoyl-CoA + H2O in the cytoplasm. 3-hydroxyacyl-CoA dehydratase (3-hydroxybutanoyl-CoA) (EC 4.2.1.17), encoded by SC5F2A.15 or SCD10.16. Rhea 26561; KEGG R03026; MetaNetX MNXR3051.

Genes: SC5A7.30c, SC5F2A.15, SCD10.16

Subsystem: Aminobenzoate degradation